Microvesicles (MVs) on the early stages of atherosclerosis development
Microvesicles in Atherosclerosis and Angiogenesis: From Bench to Bedside and Reverse. Lina Badimon, et al. Front Cardiovasc Med. 2017;4:77. PMC5741657, Figure 2

Effects of microvesicles (MVs) on the early stages of atherosclerosis development. Cell-derived MVs are able to interact with the subendothelial matrix, induce endothelial dysfunction, stimulate proinflammatory response, enhance the adhesion and infiltration of leukocytes, as well as oxidative stress, apoptosis, and vascular remodeling, promoting the inflammation and injury of the vessel wall and the progression of atherosclerotic lesions. CXCL-2, C–X–C motif chemokine ligand 2; eMV, endothelial cell-derived microvesicle; FVIIa, coagulation factor VIIa; ICAM, intercellular cell adhesion molecule; LMV, leukocyte-derived microvesicle; mMV, monocyte-derived microvesicle; MCP-1, monocyte chemotactic protein 1; NO, nitric oxide; PGI, prostacyclin; pMV, platelet-derived microvesicle; P-Sel, P-selectin; ROS, reactive oxygen species; SMC-MV, smooth muscle cell-derived microvesicle; VCAM, vascular cell adhesion molecule; TF, tissue factor; TFPI, tissue factor pathway inhibitor; TPA, tissue plasminogen activator; TNF, tumor necrosis factor.
